Organism: Bacteria and Archaea
Source: COG database 2024

Orthologous groups:
- ThrB: Homoserine kinase (COG0083; category amino acid transport and metabolism; PDB 1FWK)
- ThrC: Threonine synthase (COG0498; category amino acid transport and metabolism; PDB 1VB3)
- SrkA: Ser/Thr protein kinase RdoA involved in Cpx stress response, MazF antagonist (COG2334; category signal transduction mechanisms; PDB 1ZYL)

Pathway or functional system: Threonine biosynthesis
